Reaction class: C1a-C2a:*-*:C2c-C2c; C2b-C1c:*-C1b:C1b+C2c-C1b+C2c
KEGG reaction class RC02386 (atom-type changes at the reaction centre, the different atoms and the matched atoms)

Substrate-product pairs:
Dimethylallyl diphosphate / Lavandulyl diphosphate
Lycopene / Nonaflavuxanthin
Leachianone G / Sophoraflavanone G
Nonaflavuxanthin / Flavuxanthin

Reactions:
2 Dimethylallyl diphosphate <=> Diphosphate + Lavandulyl diphosphate (R08950)
Dimethylallyl diphosphate + Leachianone G <=> Diphosphate + Sophoraflavanone G (R08952)
Dimethylallyl diphosphate + Lycopene + Acceptor + H2O <=> Nonaflavuxanthin + Reduced acceptor + Diphosphate (R12283)
Dimethylallyl diphosphate + Nonaflavuxanthin + Acceptor + H2O <=> Flavuxanthin + Reduced acceptor + Diphosphate (R12284)

Orthologs:
lycopene elongase/hydratase (flavuxanthin-forming) [EC:2.5.1.149] (K23155)
